Automatic matches of the figure's words to Homo sapiens gene names (unchecked): TP53, PIK3CA, NF1, KEAP1, PTEN, STK11, PDK1, ATM, NRAS, SMAD4, BRAF, SMAD2, SMAD3, ATRX, NOTCH1, TSC2, MTOR, MDM2
Automatic matches of the figure's words to Mus musculus gene names (unchecked): Pik3ca, Nf1, Keap1, Pten, Stk11, Pdk1, Atm, pk, Nras, Smad4, Hgf, ras, Braf, Smad2, Smad3, Atrx, Notch1, Tsc2, Mtor, Mdm2

Caption: Changes in the strength of interaction between mutations and CNAs in driver genes (‘gene A’) in the absence or presence of mutations in a second cancer gene (‘gene B’). A summary of the pathway in which the function of the gene is also shown.
Paper: Higher order genetic interactions switch cancer genes from two-hit to one-hit drivers. Solip Park, et al. Nat Commun. 2021;12:7051. PMC8642467, F4
Pathway figure: Mutations that switch genes from two-hit to one-hit drivers in six cancer types
